MNXR118924: enoyl-CoA hydratase

Reaction: 2-trans-6-trans-tridecadienoyl-CoA + H2O = (3R)-hydroxy, 6-trans-tridecenoyl-CoA
Mass and charge balanced.
Compounds:
- 2-trans-6-trans-tridecadienoyl-CoA (MNXM147744; metacycM:CPD-15675), C34H52N7O17P3S, charge -4, SMILES CCCCCC/C=C/CC/C=C/C(=O)SCCNC(=O)CCNC(=O)[C@H](O)C(C)(C)COP(=O)([O-])OP(=O)([O-])OC[C@H]1O[C@@H](N2C=NC3=C2N=CN=C3N)[C@H](O)[C@@H]1OP(=O)([O-])[O-]
- H2O (WATER; mnx:WATER), H2O, charge 0, SMILES [H]O[H]
- (3R)-hydroxy, 6-trans-tridecenoyl-CoA (MNXM147783; metacycM:CPD-15652), C34H54N7O18P3S, charge -4, SMILES CCCCCC/C=C/CC[C@@H](O)CC(=O)SCCNC(=O)CCNC(=O)[C@H](O)C(C)(C)COP(=O)([O-])OP(=O)([O-])OC[C@H]1O[C@@H](N2C=NC3=C2N=CN=C3N)[C@H](O)[C@@H]1OP(=O)([O-])[O-]
EC numbers: 4.2.1.119 (enoyl-CoA hydratase 2)

The same reaction in each source database:
- MetaCyc RXN-14786 (enoyl-CoA hydratase): (3R)-hydroxy, 6-trans-tridecenoyl-CoA <= 2-trans-6-trans-tridecadienoyl-CoA + H2O
- ModelSEED rxn47271 (enoyl-CoA hydratase): (3R)-hydroxy, 6-trans-tridecenoyl-CoA = H2O + 2-trans-6-trans-tridecadienoyl-CoA
